Reaction: PMF (MNXM01) [side 1] + Phenylalanyl-Tyrosinyl-Lysine (MNXM744847) [side 1] = PMF (MNXM01) [side 2] + Phenylalanyl-Tyrosinyl-Lysine (MNXM744847) [side 2]
Mass and charge balanced. Transport between compartments.
Compounds:
- PMF (MNXM01; mnx:PMF), H, charge 1, SMILES [H+]
- Phenylalanyl-Tyrosinyl-Lysine (MNXM744847; biggM:phetyrlys), C24H33N4O5, charge 1, SMILES N[C@H](CC1=CC=CC=C1)C(=O)N[C@@H](CC1=CC=C(O)C=C1)C(=O)N[C@H](CCCC[NH3+])C(=O)O

The same reaction in each source database:
- BiGG: H+ [cytosol] + Phenylalanyl-Tyrosinyl-Lysine [cytosol] = H+ [extracellular] + Phenylalanyl-Tyrosinyl-Lysine [extracellular]

Names: Transport of PhetyrLys, Extracellular

Source identifiers: BiGG PHETYRLYSt
MetaNetX MNXR160677
